STK3
Organism: Homo sapiens

Complexes listed under this subunit:
STK3 x2, SLMAP x2 [PDB; PDB:6ar2]
STK3 x4, RASSF5 x4 [PDB; PDB:4lgd]
NEK2A-SAV1-STK3 complex: NEK2, STK3, SAV1 [CORUM; PMID 21076410]
MST2-SAV1 complex: STK3, SAV1 [CORUM, PDB; PMID 16930133; PDB:6ao5]
STK3 x4 [PDB; PDB:3wws, PDB:4hkd, PDB:4lg4, PDB:5dh3, PDB:4oh9, PDB:4l0n, PDB:8a66]